Fulvestrant (part 8 of 19)
Homo sapiens, Comparative Toxicogenomics Database, MeSH D000077267

- [bisphenol S co-treated with Fulvestrant] results in increased methylation of GCSAML gene (PMID 31601247)
- [bisphenol S co-treated with Fulvestrant] results in increased methylation of GDAP2 gene (PMID 31601247)
- [bisphenol A co-treated with Fulvestrant] results in increased methylation of GDE1 gene (PMID 31601247)
- [bisphenol A co-treated with Fulvestrant] results in increased methylation of GDF2 gene (PMID 31601247)
- [bisphenol A co-treated with Fulvestrant] results in decreased methylation of GDI2 gene (PMID 31601247)
- [bisphenol A co-treated with Fulvestrant] results in increased methylation of GDPD5 gene (PMID 31601247)
- [bisphenol A co-treated with Fulvestrant] results in increased methylation of GEMIN8 gene (PMID 31601247)
- [bisphenol A co-treated with Fulvestrant] results in decreased methylation of GFPT2 gene (PMID 31601247)
- [bisphenol A co-treated with Fulvestrant] results in increased methylation of GFRA1 gene (PMID 31601247)
- [bisphenol A co-treated with Fulvestrant] results in increased methylation of GFRA2 gene (PMID 31601247)
- [bisphenol S co-treated with Fulvestrant] results in increased methylation of GGT7 gene (PMID 31601247)
- [bisphenol A co-treated with Fulvestrant] results in increased methylation of GHRL gene (PMID 31601247)
- [bisphenol A co-treated with Fulvestrant] results in decreased methylation of GIPC2 gene (PMID 31601247)
- [bisphenol A co-treated with Fulvestrant] results in increased methylation of GIPR gene (PMID 31601247)
- [bisphenol A co-treated with Fulvestrant] results in increased methylation of GIT1 gene (PMID 31601247)
- [bisphenol A co-treated with Fulvestrant] results in decreased methylation of GIT2 gene (PMID 31601247)
- benzyloxycarbonylleucyl-leucyl-leucine aldehyde inhibits the reaction [Fulvestrant results in decreased expression of GJA1 protein] (PMID 29180066)
- Fulvestrant affects the reaction [[Acetylcysteine co-treated with ascorbate-2-phosphate] affects the expression of GJA1 mRNA] (PMID 32610363)
- [Fulvestrant co-treated with U 0126] affects the reaction [[Acetylcysteine co-treated with ascorbate-2-phosphate] affects the expression of GJA1 mRNA] (PMID 32610363)
- Fulvestrant promotes the reaction [NEDD4 protein binds to and results in increased ubiquitination of GJA1 protein] (PMID 29180066)
- MAP2K3 promotes the reaction [Fulvestrant results in decreased expression of GJA1 protein] (PMID 29180066)
- MAP2K6 promotes the reaction [Fulvestrant results in decreased expression of GJA1 protein] (PMID 29180066)
- SB 203580 inhibits the reaction [Fulvestrant promotes the reaction [NEDD4 protein binds to and results in increased ubiquitination of GJA1 protein]] (PMID 29180066)
- SB 203580 inhibits the reaction [Fulvestrant results in decreased expression of GJA1 mRNA] (PMID 29180066)
- SB 203580 inhibits the reaction [Fulvestrant results in decreased expression of GJA1 protein] (PMID 29180066)
- Fulvestrant inhibits the reaction [bisphenol A results in decreased expression of GJB2 mRNA] (PMID 30187510)
- [bisphenol A co-treated with Fulvestrant] results in decreased methylation of GKN1 gene (PMID 31601247)
- Fulvestrant inhibits the reaction [Estradiol results in decreased expression of GLB1 protein] (PMID 17075048)
- [bisphenol A co-treated with Fulvestrant] results in increased methylation of GLCE gene (PMID 31601247)
- [bisphenol A co-treated with Fulvestrant] results in increased methylation of GLIPR1 gene (PMID 31601247)
- [bisphenol S co-treated with Fulvestrant] results in decreased methylation of GLIS2 gene (PMID 31601247)
- [bisphenol A co-treated with Fulvestrant] results in increased methylation of GLIS3 gene (PMID 31601247)
- [bisphenol A co-treated with Fulvestrant] results in increased methylation of GLOD4 gene (PMID 31601247)
- [bisphenol F co-treated with Fulvestrant] results in increased methylation of GLRA1 gene (PMID 31601247)
- [bisphenol A co-treated with Fulvestrant] results in increased methylation of GLT8D2 gene (PMID 31601247)
- [bisphenol A co-treated with Fulvestrant] results in increased methylation of GLTP gene (PMID 31601247)
- [bisphenol A co-treated with Fulvestrant] results in increased methylation of GLTPD2 gene (PMID 31601247)
- [bisphenol A co-treated with Fulvestrant] results in increased methylation of GLUD1 gene (PMID 31601247)
- [bisphenol A co-treated with Fulvestrant] results in decreased methylation of GMDS gene (PMID 31601247)
- [bisphenol A co-treated with Fulvestrant] results in increased methylation of GNA11 gene (PMID 31601247)
- [bisphenol A co-treated with Fulvestrant] results in decreased methylation of GNAS gene (PMID 31601247)
- [bisphenol A co-treated with Fulvestrant] results in increased methylation of GNAT1 gene (PMID 31601247)
- [bisphenol A co-treated with Fulvestrant] results in increased methylation of GNB5 gene (PMID 31601247)
- [bisphenol A co-treated with Fulvestrant] results in decreased methylation of GNG12-AS1 gene (PMID 31601247)
- [bisphenol S co-treated with Fulvestrant] results in increased methylation of GNG2 gene (PMID 31601247)
- [bisphenol A co-treated with Fulvestrant] results in increased methylation of GNL1 gene (PMID 31601247)
- [bisphenol A co-treated with Fulvestrant] results in increased methylation of GNLY gene (PMID 31601247)
- [bisphenol F co-treated with Fulvestrant] results in increased methylation of GOLGA1 gene (PMID 31601247)
- [bisphenol A co-treated with Fulvestrant] results in increased methylation of GOLGA3 gene (PMID 31601247)
- [bisphenol F co-treated with Fulvestrant] results in increased methylation of GOLGA3 gene (PMID 31601247)
- [bisphenol A co-treated with Fulvestrant] affects the methylation of GOT2 gene (PMID 31601247)
- [bisphenol A co-treated with Fulvestrant] results in increased methylation of GPAM gene (PMID 31601247)
- [bisphenol A co-treated with Fulvestrant] results in increased methylation of GPC1 gene (PMID 31601247)
- [bisphenol A co-treated with Fulvestrant] results in increased methylation of GPC3 gene (PMID 31601247)
- [bisphenol A co-treated with Fulvestrant] affects the methylation of GPC5 gene (PMID 31601247)
- [bisphenol A co-treated with Fulvestrant] affects the methylation of GPC6 gene (PMID 31601247)
- [bisphenol A co-treated with Fulvestrant] results in increased methylation of GPD2 gene (PMID 31601247)
- 4-(6-bromo-1,3-benzodioxol-5-yl)-3a,4,5,9b-3H-cyclopenta(c)quinoline inhibits the reaction [Fulvestrant results in increased expression of GPER1 mRNA] (PMID 25969534)
- [Fulvestrant co-treated with 4-(6-bromo-1,3-benzodioxol-5-yl)-3a,4,5,9b-3H-cyclopenta(c)quinoline] inhibits the reaction [bisphenol A results in increased expression of GPER1 mRNA] (PMID 28882636)
- [Fulvestrant co-treated with 4-(6-bromo-1,3-benzodioxol-5-yl)-3a,4,5,9b-3H-cyclopenta(c)quinoline] inhibits the reaction [Estradiol results in increased expression of GPER1 mRNA] (PMID 28882636)
- [Fulvestrant co-treated with 4-(6-bromo-1,3-benzodioxol-5-yl)-3a,4,5,9b-3H-cyclopenta(c)quinoline] inhibits the reaction [Estradiol results in increased expression of GPER1 protein] (PMID 28882636)
- Fulvestrant inhibits the reaction [4,4'-bisphenol F results in increased expression of GPER1 protein] (PMID 30195206)
- Fulvestrant inhibits the reaction [bis(4-oxyphenyl)sulfide results in increased expression of GPER1 protein] (PMID 27880919)
- Fulvestrant inhibits the reaction [Cadmium results in decreased expression of GPER1 mRNA] (PMID 31646340)
- Fulvestrant inhibits the reaction [Estradiol results in increased expression of GPER1 protein] (PMID 28882636)
- GPER1 mutant form results in decreased susceptibility to Fulvestrant (PMID 24169358)
- GPER1 protein affects the susceptibility to Fulvestrant (PMID 24440569)
- [bisphenol F co-treated with Fulvestrant] results in increased methylation of GPHN gene (PMID 31601247)
- [bisphenol S co-treated with Fulvestrant] results in decreased methylation of GPHN gene (PMID 31601247)
- [bisphenol A co-treated with Fulvestrant] results in decreased methylation of GPKOW gene (PMID 31601247)
- [bisphenol A co-treated with Fulvestrant] results in increased methylation of GPM6A gene (PMID 31601247)
- [bisphenol A co-treated with Fulvestrant] results in increased methylation of GPN1 gene (PMID 31601247)
- [bisphenol S co-treated with Fulvestrant] results in decreased methylation of GPR158 gene (PMID 31601247)
- [bisphenol A co-treated with Fulvestrant] results in decreased methylation of GPR160 gene (PMID 31601247)
- [bisphenol A co-treated with Fulvestrant] results in increased methylation of GPR17 gene (PMID 31601247)
- [bisphenol A co-treated with Fulvestrant] results in decreased methylation of GPR183 gene (PMID 31601247)
- [bisphenol A co-treated with Fulvestrant] results in decreased methylation of GPR68 gene (PMID 31601247)
- [bisphenol A co-treated with Fulvestrant] results in decreased methylation of GPR84 gene (PMID 31601247)
- [bisphenol A co-treated with Fulvestrant] results in decreased methylation of GPT gene (PMID 31601247)
- [bisphenol A co-treated with Fulvestrant] results in increased methylation of GPX6 gene (PMID 31601247)
- [bisphenol A co-treated with Fulvestrant] results in decreased methylation of GRAMD1B gene (PMID 31601247)
- [bisphenol A co-treated with Fulvestrant] affects the methylation of GRB10 gene (PMID 31601247)
- [bisphenol S co-treated with Fulvestrant] results in decreased methylation of GRB10 gene (PMID 31601247)
- [bisphenol A co-treated with Fulvestrant] results in decreased methylation of GREB1 gene (PMID 31601247)
- Fulvestrant inhibits the reaction [alpha-terpineol results in increased expression of GREB1 mRNA] (PMID 31393563)
- Fulvestrant inhibits the reaction [Apigenin results in increased expression of GREB1 mRNA] (PMID 33405908)
- Fulvestrant inhibits the reaction [Arsenic Trioxide results in increased expression of GREB1 mRNA] (PMID 22558281)
- Fulvestrant inhibits the reaction [arsenite results in increased expression of GREB1 mRNA] (PMID 31646340)
- Fulvestrant inhibits the reaction [bisphenol AF results in increased expression of GREB1 mRNA] (PMID 29389661)
- Fulvestrant inhibits the reaction [bisphenol A results in increased expression of GREB1 mRNA] (PMID 29389661)
- Fulvestrant inhibits the reaction [bisphenol S results in increased expression of GREB1 mRNA] (PMID 29389661)
- Fulvestrant inhibits the reaction [butylparaben metabolite results in increased expression of GREB1 mRNA] (PMID 29945225)
- Fulvestrant inhibits the reaction [butylparaben results in increased expression of GREB1 mRNA] (PMID 29945225)
- Fulvestrant inhibits the reaction [Cadmium results in increased expression of GREB1 mRNA] (PMID 31646340)
- Fulvestrant inhibits the reaction [chrysin results in increased expression of GREB1 mRNA] (PMID 33405908)
- Fulvestrant inhibits the reaction [Cyproterone results in increased expression of GREB1 mRNA] (PMID 33405908)
- Fulvestrant inhibits the reaction [daidzein results in increased expression of GREB1 mRNA] (PMID 33405908)
- Fulvestrant inhibits the reaction [Estradiol results in increased expression of GREB1 mRNA] (PMID 29389661, 29945225, 31393563)
- Fulvestrant inhibits the reaction [Ethisterone results in increased expression of GREB1 mRNA] (PMID 33405908)
- Fulvestrant inhibits the reaction [Eucalyptol results in increased expression of GREB1 mRNA] (PMID 31393563)
- Fulvestrant inhibits the reaction [isobutylparaben metabolite results in increased expression of GREB1 mRNA] (PMID 29945225)
- Fulvestrant inhibits the reaction [isobutylparaben results in increased expression of GREB1 mRNA] (PMID 29945225)
- Fulvestrant inhibits the reaction [kaempferol results in increased expression of GREB1 mRNA] (PMID 20846786, 33405908)
- Fulvestrant inhibits the reaction [lavender oil results in increased expression of GREB1 mRNA] (PMID 31393563)
- Fulvestrant inhibits the reaction [Limonene results in increased expression of GREB1 mRNA] (PMID 31393563)
- Fulvestrant inhibits the reaction [linalool results in increased expression of GREB1 mRNA] (PMID 31393563)
- Fulvestrant inhibits the reaction [linalyl acetate results in increased expression of GREB1 mRNA] (PMID 31393563)
- Fulvestrant inhibits the reaction [Lynestrenol results in increased expression of GREB1 mRNA] (PMID 33405908)
- Fulvestrant inhibits the reaction [Megestrol Acetate results in increased expression of GREB1 mRNA] (PMID 33405908)
- Fulvestrant inhibits the reaction [Mifepristone results in increased expression of GREB1 mRNA] (PMID 33405908)
- Fulvestrant inhibits the reaction [Norethindrone results in increased expression of GREB1 mRNA] (PMID 33405908)
- Fulvestrant inhibits the reaction [oxybenzone results in increased expression of GREB1 mRNA] (PMID 33405908)
- Fulvestrant inhibits the reaction [Pregnenolone results in increased expression of GREB1 mRNA] (PMID 33405908)
- Fulvestrant inhibits the reaction [Progesterone results in increased expression of GREB1 mRNA] (PMID 33405908)
- Fulvestrant inhibits the reaction [Resveratrol results in increased expression of GREB1 mRNA] (PMID 20846786)
- Fulvestrant inhibits the reaction [Spironolactone results in increased expression of GREB1 mRNA] (PMID 33405908)
- Fulvestrant inhibits the reaction [Tea Tree Oil results in increased expression of GREB1 mRNA] (PMID 31393563)
- Fulvestrant inhibits the reaction [terpinenol-4 results in increased expression of GREB1 mRNA] (PMID 31393563)
- GREB1 mutant form results in decreased susceptibility to Fulvestrant (PMID 24169358)
- [bisphenol A co-treated with Fulvestrant] results in decreased methylation of GREM2 gene (PMID 31601247)
- [bisphenol F co-treated with Fulvestrant] results in decreased methylation of GRID1 gene (PMID 31601247)
- [bisphenol A co-treated with Fulvestrant] results in decreased methylation of GRIK1 gene (PMID 31601247)
- [bisphenol S co-treated with Fulvestrant] results in increased methylation of GRIK2 gene (PMID 31601247)
- [bisphenol A co-treated with Fulvestrant] affects the methylation of GRIK4 gene (PMID 31601247)
- [bisphenol A co-treated with Fulvestrant] results in increased methylation of GRIN2A gene (PMID 31601247)
- [bisphenol A co-treated with Fulvestrant] results in decreased methylation of GRIN2B gene (PMID 31601247)
- [bisphenol A co-treated with Fulvestrant] results in decreased methylation of GRIPAP1 gene (PMID 31601247)
- [bisphenol A co-treated with Fulvestrant] results in increased methylation of GRK1 gene (PMID 31601247)
- [bisphenol S co-treated with Fulvestrant] results in increased methylation of GRK5 gene (PMID 31601247)
- [bisphenol A co-treated with Fulvestrant] results in increased methylation of GRM3 gene (PMID 31601247)
- [bisphenol A co-treated with Fulvestrant] results in increased methylation of GRM5 gene (PMID 31601247)
- [bisphenol A co-treated with Fulvestrant] results in decreased methylation of GRP gene (PMID 31601247)
- [bisphenol S co-treated with Fulvestrant] results in decreased methylation of GRP gene (PMID 31601247)
- [bisphenol A co-treated with Fulvestrant] results in decreased methylation of GSAP gene (PMID 31601247)
- Fulvestrant inhibits the reaction [bisphenol A results in increased expression of GSDMD mRNA] (PMID 35439536)
- Fulvestrant inhibits the reaction [bisphenol A results in increased expression of GSDMD protein] (PMID 35439536)
- [bisphenol S co-treated with Fulvestrant] results in decreased methylation of GSG1L gene (PMID 31601247)
- [bisphenol A co-treated with Fulvestrant] results in increased methylation of GSK3B gene (PMID 31601247)
- [bisphenol A co-treated with Fulvestrant] results in decreased methylation of GSN gene (PMID 31601247)
- [bisphenol A co-treated with Fulvestrant] results in increased methylation of GSS gene (PMID 31601247)
- [bisphenol A co-treated with Fulvestrant] results in decreased methylation of GSTCD gene (PMID 31601247)
- [bisphenol A co-treated with Fulvestrant] results in decreased methylation of GSTO1 gene (PMID 31601247)
- [bisphenol F co-treated with Fulvestrant] results in increased methylation of GTF2F2 gene (PMID 31601247)
- [bisphenol A co-treated with Fulvestrant] results in increased methylation of GTF2H1 gene (PMID 31601247)
- [bisphenol A co-treated with Fulvestrant] results in increased methylation of GTF2H4 gene (PMID 31601247)
- [bisphenol A co-treated with Fulvestrant] results in decreased methylation of GTF3C6 gene (PMID 31601247)
- [bisphenol F co-treated with Fulvestrant] results in decreased methylation of GTPBP1 gene (PMID 31601247)
- [bisphenol A co-treated with Fulvestrant] results in increased methylation of GUCY1A2 gene (PMID 31601247)
- [bisphenol A co-treated with Fulvestrant] affects the methylation of GXYLT2 gene (PMID 31601247)
- [bisphenol S co-treated with Fulvestrant] results in decreased methylation of GXYLT2 gene (PMID 31601247)
- [Fulvestrant results in increased expression of TGFB1 protein] which results in increased expression of GZMB mRNA (PMID 20145137)
- [bisphenol A co-treated with Fulvestrant] results in decreased methylation of H1-5 gene (PMID 31601247)
- [bisphenol A co-treated with Fulvestrant] results in decreased methylation of H2AC4 gene (PMID 31601247)
- Fulvestrant inhibits the reaction [Estradiol results in increased expression of H2AX protein modified form] (PMID 31939680)
- Fulvestrant inhibits the reaction [oxybenzone results in increased expression of H2AX protein modified form] (PMID 31939680)
- Fulvestrant inhibits the reaction [propylparaben results in increased expression of H2AX protein modified form] (PMID 31939680)
- [bisphenol F co-treated with Fulvestrant] results in increased methylation of H2BC14 gene (PMID 31601247)
- [bisphenol A co-treated with Fulvestrant] results in decreased methylation of H2BW1 gene (PMID 31601247)
- [bisphenol A co-treated with Fulvestrant] results in increased methylation of H4C2 gene (PMID 31601247)
- [bisphenol A co-treated with Fulvestrant] results in decreased methylation of H6PD gene (PMID 31601247)
- [bisphenol A co-treated with Fulvestrant] results in increased methylation of HACE1 gene (PMID 31601247)
- [bisphenol A co-treated with Fulvestrant] results in increased methylation of HAS2 gene (PMID 31601247)
- [bisphenol A co-treated with Fulvestrant] results in decreased methylation of HAUS3 gene (PMID 31601247)
- [bisphenol A co-treated with Fulvestrant] results in increased methylation of HAUS5 gene (PMID 31601247)
- [bisphenol A co-treated with Fulvestrant] affects the methylation of HBE1 gene (PMID 31601247)
- [bisphenol F co-treated with Fulvestrant] results in decreased methylation of HBE1 gene (PMID 31601247)
- [bisphenol A co-treated with Fulvestrant] results in decreased methylation of HBG2 gene (PMID 31601247)
- [bisphenol A co-treated with Fulvestrant] results in increased methylation of HBP1 gene (PMID 31601247)
- [bisphenol A co-treated with Fulvestrant] results in increased methylation of HCAR1 gene (PMID 31601247)
- [bisphenol A co-treated with Fulvestrant] results in decreased methylation of HCCS gene (PMID 31601247)
- [bisphenol A co-treated with Fulvestrant] results in decreased methylation of HCG17 gene (PMID 31601247)
- [bisphenol F co-treated with Fulvestrant] results in increased methylation of HCG25 gene (PMID 31601247)
- [bisphenol A co-treated with Fulvestrant] results in decreased methylation of HCG4B gene (PMID 31601247)
- [bisphenol A co-treated with Fulvestrant] results in increased methylation of HCP5 gene (PMID 31601247)
- [bisphenol A co-treated with Fulvestrant] affects the methylation of HDAC4 gene (PMID 31601247)
- [bisphenol F co-treated with Fulvestrant] results in decreased methylation of HDAC9 gene (PMID 31601247)
- [bisphenol A co-treated with Fulvestrant] results in increased methylation of HEATR4 gene (PMID 31601247)
- [bisphenol A co-treated with Fulvestrant] results in increased methylation of HECW2 gene (PMID 31601247)
- [bisphenol A co-treated with Fulvestrant] results in increased methylation of HELT gene (PMID 31601247)
- [bisphenol A co-treated with Fulvestrant] results in increased methylation of HELZ gene (PMID 31601247)
- [bisphenol A co-treated with Fulvestrant] results in increased methylation of HEPACAM gene (PMID 31601247)
- [bisphenol S co-treated with Fulvestrant] results in increased methylation of HEPACAM gene (PMID 31601247)
- [bisphenol A co-treated with Fulvestrant] results in decreased methylation of HEPACAM2 gene (PMID 31601247)
- [bisphenol A co-treated with Fulvestrant] results in increased methylation of HFM1 gene (PMID 31601247)
- [bisphenol F co-treated with Fulvestrant] results in increased methylation of HGS gene (PMID 31601247)
- [bisphenol A co-treated with Fulvestrant] results in decreased methylation of HHAT gene (PMID 31601247)
- [bisphenol A co-treated with Fulvestrant] results in increased methylation of HIBADH gene (PMID 31601247)
- [bisphenol F co-treated with Fulvestrant] results in increased methylation of HIC1 gene (PMID 31601247)
- [bisphenol A co-treated with Fulvestrant] results in decreased methylation of HINFP gene (PMID 31601247)
- [bisphenol A co-treated with Fulvestrant] results in increased methylation of HIP1 gene (PMID 31601247)
- [bisphenol A co-treated with Fulvestrant] results in increased methylation of HIPK1 gene (PMID 31601247)
- [bisphenol A co-treated with Fulvestrant] results in increased methylation of HIRA gene (PMID 31601247)
- [bisphenol A co-treated with Fulvestrant] affects the methylation of HIVEP1 gene (PMID 31601247)
- [bisphenol A co-treated with Fulvestrant] results in increased methylation of HLA-DMA gene (PMID 31601247)
- [bisphenol A co-treated with Fulvestrant] results in increased methylation of HLA-DOA gene (PMID 31601247)
- [bisphenol S co-treated with Fulvestrant] results in decreased methylation of HLA-DOA gene (PMID 31601247)
- [bisphenol A co-treated with Fulvestrant] results in decreased methylation of HLA-DPA1 gene (PMID 31601247)
- [bisphenol A co-treated with Fulvestrant] results in increased methylation of HLA-DPB2 gene (PMID 31601247)
- [bisphenol A co-treated with Fulvestrant] results in decreased methylation of HLA-DQB1 gene (PMID 31601247)
- [bisphenol A co-treated with Fulvestrant] results in decreased methylation of HLA-DQB2 gene (PMID 31601247)
- [bisphenol A co-treated with Fulvestrant] results in increased methylation of HLA-DRB1 gene (PMID 31601247)
- [bisphenol A co-treated with Fulvestrant] results in increased methylation of HLA-F gene (PMID 31601247)
- [bisphenol A co-treated with Fulvestrant] results in decreased methylation of HLA-G gene (PMID 31601247)
- [bisphenol F co-treated with Fulvestrant] results in decreased methylation of HLA-G gene (PMID 31601247)
- Fulvestrant inhibits the reaction [bifenthrin results in increased expression of HLA-G mRNA] (PMID 24938463)
- [bisphenol A co-treated with Fulvestrant] results in decreased methylation of HLF gene (PMID 31601247)
- [bisphenol A co-treated with Fulvestrant] results in increased methylation of HM13-AS1 gene (PMID 31601247)
- [bisphenol A co-treated with Fulvestrant] results in decreased methylation of HMG20A gene (PMID 31601247)
- [bisphenol F co-treated with Fulvestrant] results in decreased methylation of HMGCS1 gene (PMID 31601247)
- [bisphenol S co-treated with Fulvestrant] results in decreased methylation of HMGCS1 gene (PMID 31601247)
- [bisphenol A co-treated with Fulvestrant] results in increased methylation of HMGN5 gene (PMID 31601247)
- [bisphenol A co-treated with Fulvestrant] results in increased methylation of HMGXB3 gene (PMID 31601247)
- Fulvestrant inhibits the reaction [ginsenoside Rb1 results in increased expression of HMOX1 mRNA] (PMID 19781563)
- Fulvestrant inhibits the reaction [ginsenoside Rb1 results in increased expression of HMOX1 protein] (PMID 19781563)
- [bisphenol S co-treated with Fulvestrant] results in increased methylation of HMX2 gene (PMID 31601247)
- Fulvestrant inhibits the reaction [Estradiol results in decreased expression of HNF4A mRNA] (PMID 23184660)
- Fulvestrant inhibits the reaction [Raloxifene Hydrochloride results in decreased expression of HNF4A mRNA] (PMID 23184660)
- [bisphenol A co-treated with Fulvestrant] results in decreased methylation of HNRNPC gene (PMID 31601247)
- [bisphenol S co-treated with Fulvestrant] results in increased methylation of HNRNPU gene (PMID 31601247)
- [bisphenol A co-treated with Fulvestrant] results in increased methylation of HOMEZ gene (PMID 31601247)
- [bisphenol F co-treated with Fulvestrant] results in decreased methylation of HOOK1 gene (PMID 31601247)
- [bisphenol A co-treated with Fulvestrant] results in decreased methylation of HOTAIRM1 gene (PMID 31601247)
- [bisphenol A co-treated with Fulvestrant] results in increased methylation of HOXA10 gene (PMID 31601247)
- [bisphenol A co-treated with Fulvestrant] affects the methylation of HOXA3 gene (PMID 31601247)
- [bisphenol F co-treated with Fulvestrant] results in decreased methylation of HOXB3 gene (PMID 31601247)
- [bisphenol A co-treated with Fulvestrant] results in increased methylation of HOXB7 gene (PMID 31601247)
- [bisphenol A co-treated with Fulvestrant] results in increased methylation of HOXC9 gene (PMID 31601247)
- [bisphenol A co-treated with Fulvestrant] results in increased methylation of HPCAL1 gene (PMID 31601247)
- [bisphenol A co-treated with Fulvestrant] results in increased methylation of HPGDS gene (PMID 31601247)
- [bisphenol A co-treated with Fulvestrant] affects the methylation of HPSE2 gene (PMID 31601247)
- [bisphenol A co-treated with Fulvestrant] results in decreased methylation of HRH1 gene (PMID 31601247)
- [bisphenol A co-treated with Fulvestrant] results in decreased methylation of HRK gene (PMID 31601247)
- [bisphenol A co-treated with Fulvestrant] results in increased methylation of HS3ST1 gene (PMID 31601247)
- [bisphenol F co-treated with Fulvestrant] results in decreased methylation of HS3ST3B1 gene (PMID 31601247)
- [bisphenol S co-treated with Fulvestrant] results in decreased methylation of HS3ST3B1 gene (PMID 31601247)
- [bisphenol A co-treated with Fulvestrant] results in increased methylation of HSD11B1 gene (PMID 31601247)
- Fulvestrant inhibits the reaction [bisphenol A results in increased expression of HSD17B1 mRNA] (PMID 34537452)
- Fulvestrant inhibits the reaction [bisphenol A results in increased expression of HSD17B1 protein] (PMID 34537452)
- [bisphenol A co-treated with Fulvestrant] results in decreased methylation of HSD17B7 gene (PMID 31601247)
- Fulvestrant inhibits the reaction [bisphenol A results in increased expression of HSD3B1 mRNA] (PMID 34537452)
- Fulvestrant inhibits the reaction [bisphenol A results in increased expression of HSD3B1 protein] (PMID 34537452)
- Fulvestrant inhibits the reaction [Estradiol results in increased phosphorylation of HSF1 protein] (PMID 31614463)
- arsenite inhibits the reaction [Fulvestrant results in increased expression of HSP90AA1 mRNA] (PMID 31646340)
- Cadmium inhibits the reaction [Fulvestrant results in increased expression of HSP90AA1 mRNA] (PMID 31646340)
- Fulvestrant inhibits the reaction [Estradiol results in decreased expression of HSP90AA1 mRNA] (PMID 31646340)
- [bisphenol A co-treated with Fulvestrant] results in increased methylation of HSPA12A gene (PMID 31601247)
- [bisphenol A co-treated with Fulvestrant] results in decreased methylation of HSPA1B gene (PMID 31601247)
- [bisphenol A co-treated with Fulvestrant] results in increased methylation of HSPA7 gene (PMID 31601247)
- Fulvestrant inhibits the reaction [Estradiol results in increased expression of HSPB1 mRNA] (PMID 11174852)
- [bisphenol A co-treated with Fulvestrant] results in increased methylation of HSPB6 gene (PMID 31601247)
- [bisphenol A co-treated with Fulvestrant] results in increased methylation of HSPG2 gene (PMID 31601247)
- [bisphenol A co-treated with Fulvestrant] results in decreased methylation of HTR1D gene (PMID 31601247)
- [bisphenol A co-treated with Fulvestrant] results in decreased methylation of HTR3A gene (PMID 31601247)
- [bisphenol A co-treated with Fulvestrant] results in increased methylation of HTR3B gene (PMID 31601247)
- [bisphenol A co-treated with Fulvestrant] results in decreased methylation of HTR3D gene (PMID 31601247)
- [bisphenol A co-treated with Fulvestrant] results in increased methylation of HTRA4 gene (PMID 31601247)
- [bisphenol F co-treated with Fulvestrant] results in increased methylation of HUNK gene (PMID 31601247)
- [bisphenol A co-treated with Fulvestrant] results in increased methylation of HYAL3 gene (PMID 31601247)
- [bisphenol A co-treated with Fulvestrant] results in decreased methylation of HYCC2 gene (PMID 31601247)
- [bisphenol A co-treated with Fulvestrant] results in decreased methylation of IARS1 gene (PMID 31601247)
- [bisphenol A co-treated with Fulvestrant] results in increased methylation of IBA57 gene (PMID 31601247)
- [bisphenol S co-treated with Fulvestrant] results in increased methylation of IBTK gene (PMID 31601247)
- [bisphenol A co-treated with Fulvestrant] results in increased methylation of ICA1 gene (PMID 31601247)
- [bisphenol A co-treated with Fulvestrant] results in increased methylation of ICAM4 gene (PMID 31601247)
- [bisphenol A co-treated with Fulvestrant] results in decreased methylation of ICMT gene (PMID 31601247)
- [bisphenol F co-treated with Fulvestrant] results in decreased methylation of ID2 gene (PMID 31601247)
- [bisphenol A co-treated with Fulvestrant] results in decreased methylation of IDI1 gene (PMID 31601247)
